Pathway: N-acetylneuraminate degradation
Organism: Salmonella paratyphi A (strain AKU_12601)

Class: Amino-sugar metabolism

Sub-pathway: D-fructose 6-phosphate from N-acetylneuraminate
Step 1 of 5: N-acetylneuraminate lyase, gene nanA (SSPA2994), UniProt B5BGP5, EC 4.1.3.3
  aceneuramate = aldehydo-N-acetyl-D-mannosamine + pyruvate [RHEA:23296]
  Location: Cytoplasm
  Function: Catalyzes the reversible aldol cleavage of N-acetylneuraminic acid (sialic acid; Neu5Ac) to form pyruvate and N-acetylmannosamine (ManNAc) via a Schiff base intermediate.
  Evidence for the pathway: by sequence model
Step 2 of 5: N-acetylmannosamine kinase, gene nanK (SSPA2991), UniProt B5BGP2, EC 2.7.1.60
  an N-acyl-D-mannosamine + ATP = an N-acyl-D-mannosamine 6-phosphate + ADP + H(+) [RHEA:23832]
  Function: Catalyzes the phosphorylation of N-acetylmannosamine (ManNAc) to ManNAc-6-P.
  Evidence for the pathway: by sequence model
Step 5 of 5: Glucosamine-6-phosphate deaminase, gene nagB (SSPA1918), UniProt B5BCC5, EC 3.5.99.6
  alpha-D-glucosamine 6-phosphate + H2O = beta-D-fructose 6-phosphate + NH4(+) [RHEA:12172]
  Regulation: Allosterically activated by N-acetylglucosamine 6-phosphate (GlcNAc6P).
  Function: Catalyzes the reversible isomerization-deamination of glucosamine 6-phosphate (GlcN6P) to form fructose 6-phosphate (Fru6P) and ammonium ion.
  Evidence for the pathway: by sequence model
